Pathway figure: COVID-19 increased SERPING1 and the encoded protein, C1 esterase inhibitor, a central regulator of coagulation and complement regulation, regardless of symptom severity
Paper: Clinically distinct COVID-19 cases share notably similar immune response progression: A follow-up analysis. Melissa A. Hausburg, et al. Heliyon. 2021 Jan;7(1):e05877. PMC7788102, Figure 2

Caption: COVID-19 increased SERPING1 and the encoded protein, C1 esterase inhibitor, a central regulator of coagulation and complement regulation, regardless of symptom severity. (A–D) Ingenuity Pathway Analysis (IPA) “Complement System” canonical pathway; yellow and blue fill denotes significantly (FDR<0.01) increased or decreased log2 fold-regulation over HC, respectively. (A and C) Overlaid differential expression (DE) values of RNA when compared to HC for groups 2 and 1, respectively. Grayed molecules are in the dataset but do not meet the cutoff of more than 2-fold regulated with FDR<0.01. (B and D) Overlaid serum protein values for patients with non-severe and severe COVID-19, respectively, compared to healthy controls. Values and FDR calculations were performed as in Shen et al. []. The corresponding gene names are displayed, although these data represent differentially abundant serum proteins. Grayed molecules are in the dataset but do not meet the cutoff of FDR<0.01. The key to each gene name can be found in the S5 Table.
